Organism: Chromobacterium violaceum (strain ATCC 12472 / DSM 30191 / JCM 1249 / CCUG 213 / NBRC 12614 / NCIMB 9131 / NCTC 9757 / MK)

Member: Cyclic pyranopterin monophosphate synthase, gene moaC (CV_4335), UniProt Q7NQ07, EC 4.6.1.17
  (8S)-3',8-cyclo-7,8-dihydroguanosine 5'-triphosphate = cyclic pyranopterin phosphate + diphosphate [RHEA:49580]
  Function: Catalyzes the conversion of (8S)-3',8-cyclo-7,8-dihydroguanosine 5'-triphosphate to cyclic pyranopterin monophosphate (cPMP).
  Evidence for the pathway: by sequence model

Pathway: molybdopterin biosynthesis (cofactor biosynthesis) in Chromobacterium violaceum (strain ATCC 12472 / DSM 30191 / JCM 1249 / CCUG 213 / NBRC 12614 / NCIMB 9131 / NCTC 9757 / MK).
